Apoptosis signaling pathways in cisplatin nephrotoxicity
An integrated view of cisplatin-induced nephrotoxicity and ototoxicity. Takatoshi Karasawa, et al. Toxicol Lett. ;237(3):219-227. PMC4516600, F2

Apoptosis signaling pathways in cisplatin nephrotoxicity. In the extrinsic pathway, binding of TNF-α to TNF receptors activates caspase 8, which in turn triggers caspase 3, leading to apoptosis. ER stress induced by cisplatin activates caspase 12 also leads to apoptosis. DNA damage triggers p53, which in turn activates PUMA-α and PIDD. PUMA-α is a pro-apoptotic Bcl-2 family protein which inhibits anti-apoptotic Bcl-2. PIDD activation leads to release of apoptosis-inducing factor (AIF) from mitochondria. This intrinsic pathway leads to release of mitochondrial cytochrome c that sequentially activates caspase 9, 3, 6 and 7, resulting in apoptosis.

Automatic matches of the figure's words to Homo sapiens gene names (unchecked): CASP7, CASP2, AIFM1, BCL2, CASP4, CASP5, BAX, CASP9, TNF, TNFRSF1A, CASP12, CASP14, CASP1, MAPK9, CASP3, MAPK3, MAPK11, PIDD1, MAPK10, CASP8, MAPK12, MAPK13, CASP10, MAPK1, CASP6, MAPK8, MAPK14
